MNXR144135: nitrate reductase (quinone)

Reaction: 2 PMF [side 1] + nitrite [side 2] + a menaquinone [side 2] + H2O [side 2] = 2 PMF [side 2] + nitrate [side 2] + a menaquinol [side 2]
Not balanced or not checked. Transport between compartments.
Compounds:
- PMF (MNXM01; mnx:PMF), H, charge 1, SMILES [H+]
- nitrite (MNXM107; chebi:16301), NO2, charge -1, SMILES O=N[O-]
- a menaquinone (MNXM732747; metacycM:Menaquinones), C16H15O2*, charge 0, SMILES [*]C/C(C)=C/CC1=C(C)C(=O)C2=CC=CC=C2C1=O
- H2O (WATER; mnx:WATER), H2O, charge 0, SMILES [H]O[H]
- nitrate (MNXM732398; chebi:17632), NO3, charge -1, SMILES O=[N+]([O-])[O-]
- a menaquinol (MNXM736185; metacycM:Menaquinols), C16H17O2*, charge 0, SMILES [*]C/C(C)=C/CC1=C(C)C(O)=C2C=CC=CC2=C1O
EC numbers: 1.7.5.1 (nitrate reductase (quinone))

The same reaction in each source database:
- MetaCyc RXN0-3501: nitrate [inside] + 2 H+ [inside] + a menaquinol [inside] => nitrite [inside] + H2O [inside] + a menaquinone [inside] + 2 H+ [outside]
- ModelSEED rxn45148: 3 H+ [inside] + Nitrate [inside] + Menaquinols [inside] = H2O [inside] + 2 H+ [outside] + Nitrite [inside] + Menaquinones [inside]
